Signalling family: CypA signalling
Organism: Mus musculus
Source: CellChatDB v2

Ligand -> receptor pairs (+ joins subunits):
- Ppia -> Bsg (non-protein signaling; PMID 36012604)

Ligand-side genes: Ppia (Peptidyl-prolyl cis-trans isomerase A)
Receptor genes: Bsg (Basigin)